decreased reward leads to decreased dopamine
Key event relationship 1617, AOP-Wiki
Upstream event: decreased reward
Downstream event: decreased dopamine

Part of:
- Epigenetic modification of PPARG leading to adipogenesis (AOP 72)